MNXR150702: (Z)-3-ureidoacrylate peracid amidohydrolase

Reaction: CO2 + (Z)-3-aminoperacrylic acid + NH4(+) = H(+) + (Z)-3-ureidoacrylate peracid + H2O
Mass and charge balanced.
EC numbers: 3.5.1.110 (ureidoacrylate amidohydrolase)

The same reaction in each source database:
- KEGG R09948 ((Z)-3-ureidoacrylate peracid amidohydrolase): (Z)-3-Ureidoacrylate peracid + H2O <=> (Z)-3-Peroxyaminoacrylate + CO2 + Ammonia
- ModelSEED rxn16795 ((Z)-3-ureidoacrylate peracid amidohydrolase; R09948; peroxyureidoacrylate/ureidoacrylate amidohydrolase): H2O + H+ + (Z)-3-Ureidoacrylate peracid = CO2 + NH3 + (Z)-3-Peroxyaminoacrylate
- ModelSEED rxn41761: H2O + H+ + (Z)-3-Ureidoacrylate peracid = CO2 + NH4+ + (Z)-3-Peroxyaminoacrylate
